Participants:
- dodecanoate: CHEBI:18262; formula C12H23O2, charge -1; SMILES CCCCCCCCCCCC(=O)[O-]
- reduced [NADPH--hemoprotein reductase]: GENERIC:11964; reactive part FMNH2 (CHEBI:57618)
- O2 [dioxygen]: CHEBI:15379; formula O2, charge 0; SMILES O=O
- (11R)-hydroxydodecanoate [(R)-11-hydroxylaurate(1−)]: CHEBI:78423; formula C12H23O3, charge -1; SMILES C[C@@H](O)CCCCCCCCCC(=O)[O-]
- oxidized [NADPH--hemoprotein reductase]: GENERIC:11965; reactive part FMN (CHEBI:58210)
- H2O [water]: CHEBI:15377; formula H2O, charge 0; SMILES O
- H(+) [hydron]: CHEBI:15378; formula H, charge 1; SMILES [H+]
Reaction SMILES (left to right): CCCCCCCCCCCC(=O)[O-].CC1=C(C)C=C2C(=C1)NC1=C(NC(=O)NC1=O)N2C[C@H](O)[C@H](O)[C@H](O)COP(=O)([O-])[O-].O=O>>C[C@@H](O)CCCCCCCCCC(=O)[O-].CC1=C(C)C=C2C(=C1)/N=C1/C(=O)[N-]C(=O)N=C1N2C[C@H](O)[C@H](O)[C@H](O)COP(=O)([O-])[O-].[H]O[H].[H+]
Status: approved, chemically balanced.

Enzymes curated in Swiss-Prot (3 proteins, 1 organisms):
- Rattus norvegicus (Rat): Cyp4a2, Cytochrome P450 4A2 (P20816; physiological direction left-to-right; experimental; PMID:10869363); Cyp4a14, Cytochrome P450 4A14 (P20817; physiological direction left-to-right; experimental; PMID:10869363); Cyp4a12, Cytochrome P450 4A12 (P24464; physiological direction left-to-right; experimental; PMID:10869363)

Literature: PMID:10869363

These participants make up RHEA:41724: dodecanoate + reduced [NADPH--hemoprotein reductase] + O2 = (11R)-hydroxydodecanoate + oxidized [NADPH--hemoprotein reductase] + H2O + H(+)
Gene Ontology function: GO:0120502 fatty acid omega-1 hydroxylase activity
Specific form of: dodecanoate + reduced [NADPH--hemoprotein reductase] + O2 = 11-hydroxydodecanoate + oxidized [NADPH--hemoprotein reductase] + H2O + H(+) (RHEA:39751)
